perfluorooctanoic acid
Oncorhynchus mykiss, Comparative Toxicogenomics Database, MeSH C023036

Perfluorooctanoic acid results in decreased expression of mRNA:
- A2M, AKR1D1, APOA-I-1, APOE, BTD, C3-3, CD59, CD80, CFB, CYP1A1, FGG, FT, HAAF, HBA1, HPX, KMT2A, LOXE3, MBL, MBL-1, UPP1 (PMID 21984479)
- APOA1, BMP7, CRELD2, CTSS, CYP1A, DMRT2, GP96, LECT2, SERF2, TRAF2 (PMID 18709148)

Perfluorooctanoic acid results in increased expression of mRNA:
- CBR1, CTSD, CYP2K5, DMRT4, ESR1, ESR2, GH, GPX4A, HPRT1, SDHA, TBP, TYK2 (PMID 18709148)
- CHUK, COX3, FABP3, MTB, NFKB1, PABPC1B, VTG1, ZRP (PMID 21984479)

Perfluorooctanoic acid binds to protein:
- ER (PMID 21163906)
